Met-Arg-(3-NO2)-Tyr-Leu-His
KEGG compound C23134

[Properties]
- Formula: C32H49N11O9S
- Exact mass: 763.3435
- Mol weight: 763.87

[Cross-references]
- PubChem: 522705650
